Pathway: lipoprotein biosynthesis (diacylglyceryl transfer)
Organism: Salmonella schwarzengrund (strain CVM19633)

Class: Protein modification

Member: Phosphatidylglycerol--prolipoprotein diacylglyceryl transferase, gene lgt (SeSA_A3166), UniProt B4TUM0, EC 2.5.1.145
  L-cysteinyl-[prolipoprotein] + a 1,2-diacyl-sn-glycero-3-phospho-(1'-sn-glycerol) = an S-1,2-diacyl-sn-glyceryl-L-cysteinyl-[prolipoprotein] + sn-glycerol 1-phosphate + H(+) [RHEA:56712]
  Location: Cell inner membrane; Multi-pass membrane protein
  Function: Catalyzes the transfer of the diacylglyceryl group from phosphatidylglycerol to the sulfhydryl group of the N-terminal cysteine of a prolipoprotein, the first step in the formation of mature lipoproteins.
  Evidence for the pathway: by sequence model
